Drug: Vatanidipine hydrochloride (JAN)
KEGG drug D01933
Also called: AE 0047; Calbren (TN)

[Properties]
Formula: C41H42N4O6. 2HCl
Exact mass: 758.2638
Mol weight: 759.71

[Efficacy]
Antihypertensive, Calcium channel blocker

[Targets]
CACNA1-L

[Pathways of the targets]
Calcium signaling pathway (hsa04020)
Cardiac muscle contraction (hsa04260)
Adrenergic signaling in cardiomyocytes (hsa04261)
Vascular smooth muscle contraction (hsa04270)

[Class]
Cardiovascular agent
DG01575  Calcium channel blocker
DG03231  Antihypertensive
DG01928  Dihydropyridine calcium channel blocker

[Classification]
Drug groups > Cardiovascular agent > DG01575  Calcium channel blocker
Drug groups > Cardiovascular agent > DG03231  Antihypertensive > DG01928  Dihydropyridine calcium channel blocker
Target-based classification of drugs > Ion channels > Voltage-gated ion channels > Calcium channels > CACNA1-L

[Comment]
Dihydropyridine derivative

[Cross-references]
CAS: 133743-71-2
PubChem: 7848995
LigandBox: D01933
